Organism: Campylobacter lari RM2100
EC: 1.17.7.3
Specific function: Converts 2C-methyl-D-erythritol 2,4-cyclodiphosphate (ME-2,4cPP) into 1-hydroxy-2-methyl-2-(E)-butenyl 4-diphosphate.
Domains: GcpE (PF04551)

Associated metabolites:
2-C-Methyl-D-erythritol

Pathways:
Biosynthesis of secondary metabolites (map01110); isopentenyl diphosphate biosynthesis via DXP pathway; Terpenoid backbone biosynthesis (map00900)

Gene Ontology:
Biological process: terpenoid biosynthetic process; isopentenyl diphosphate biosynthetic process, methylerythritol 4-phosphate pathway
Molecular function: 4 iron, 4 sulfur cluster binding; iron ion binding; 4-hydroxy-3-methylbut-2-en-1-yl diphosphate synthase activity

References:
PMID 18713059

Protein: 4-hydroxy-3-methylbut-2-en-1-yl diphosphate synthase (flavodoxin) (gene ISPG, UniProt B9KD64, HMDBP12232); also called 1-hydroxy-2-methyl-2-(E)-butenyl 4-diphosphate synthase